# Nasopharyngeal carcinoma
Organism: Homo sapiens
Source: DisGeNet, disease

Members (19):
- AKT2, ARID1A, BAP1, CCND1, CDKN2A, CLCN3, CSTA, ERBB2, ERBB3, ERCC1, KRAS, MMP2, MST1R, NFKBIA, PIK3CA, PTEN, SOD2, SYNE1, TP53